# PA200-20S single-capped proteasome
Organism: Homo sapiens
Complex Portal accession: CPX-8841
Also called: PA200-20S Proteasome
Assembly: 29-mer

Complex formed upon a 200 kDa proteasome activator (PA200) binding either symmetrically or asymmetrically to the alpha-rings of the multicatalytic constitutive cylindrical 20S core complex (CPX-8806), composed of four heteroheptameric rings, of which the outer two are composed of alpha subunits (1-7) and the inner two of beta subunits (1-7). PA200 binds in an ubiquitin- and ATP-independent manner to either one (single-cap, this complex) or both ends (double-capped, CPX-9063) of the 20S Proteasome, but the efficiency of substrate processing by single and double-capped proteasomes in not known. A nuclear-localized proteasomal regulator, PA200 enhances the 20S proteasome's ability to degrade short peptides, disordered proteins, and PA200-bound inositol phosphates act on acetylated core (AC) histones during DNA repair and replication stress in an ubiquitin-independent manner. Also implicated in mitochondrial fission, turnover of ribosome-related transcription factor Sfp1 and maintaining intracellular glutamine levels. Thought not essential for DNA repair, the PA200 component is more sensitive to DNA damage and PA200-hybrid proteasomes are known to form in response to ionizing radiation. External stimuli and diseases can change a proteasome's composition, thereby affecting the proteasome's substrate specificity and consequently protein homeostasis within a cell. Decreased proteasome activity is linked to neurodegerative disorders and cardiac dysfunction through the accumulation of proteins while, enhanced proteasome activity and induced-expression of certain proteasome components are implicated in muscle wasting conditions and several cancers.

Properties: Complex comprised of the 20S Proteasome, a four-ringed stacked barrel comprised of 14 alpha (1-7) and 14 beta (1-7) subunits and the dome-like PA200 which caps the 20S Proteasome at either or both ends. PA200 uses it its C-terminal YYA (Tyr-Tyr-Ala) to induce the outer alpha-rings of the 20S to rearrange and create partial openings of the 20S gate to allow substrate entry; PA200 has two openings, one at the centre and one at the edge of PA200, both of which are significantly obstructed by dense clusters of positively charged residues of PA200. The two seven-membered rings surrounding the catalytic inner chamber of the 20S core are composed of beta subunits of which only beta-1 (P28072), beta-2 (Q99436) and beta-5 (P28074) have retained catalytic activity. Several interaction points between PA200 and the 20S alpha-ring play a role in opening the proteasome gate: the N-terminals of the 20S alpha-5-7 subunits interact with PA200 vertically, whereas the PA200 YYA (hydrophobic-tyrosine-other, HbYX) motif and PA200-loop at the C-terminal (Thr562 to Lys574) insert into pocket between the 20S alpha-5 (P28066) and alpha-6 (P25786) subunits resulting in an energetically favorable interaction allowing alpha-subunits to destabilize the closed conformation and permit the formation of an open conformation. PA-200 also aids proteasomes via its bromodomain-like domain to specifically target AC histones for degradation and DNA repair.

Gene Ontology: histone reader activity (GO:0140566); proteasomal ubiquitin-independent protein catabolic process (GO:0010499); nucleus (GO:0005634); DNA repair (GO:0006281); DNA damage response (GO:0006974); threonine-type endopeptidase activity (GO:0004298)

Components:
1. PSMA7 (Proteasome subunit alpha type-7, UniProt O14818), 2 copies
2. PSMB1 (Proteasome subunit beta type-1, UniProt P20618), 2 copies
3. PSMA1 (Proteasome subunit alpha type-1, UniProt P25786), 2 copies
4. PSMA2 (Proteasome subunit alpha type-2, UniProt P25787), 2 copies
5. PSMA3 (Proteasome subunit alpha type-3, UniProt P25788), 2 copies
6. PSMA4 (Proteasome subunit alpha type-4, UniProt P25789), 2 copies
7. PSMA5 (Proteasome subunit alpha type-5, UniProt P28066), 2 copies
8. PSMB4 (Proteasome subunit beta type-4, UniProt P28070), 2 copies
9. PSMB6 (Proteasome subunit beta type-6, UniProt P28072), 2 copies
10. PSMB5 (Proteasome subunit beta type-5, UniProt P28074), 2 copies
11. PSMB3 (Proteasome subunit beta type-3, UniProt P49720), 2 copies
12. PSMB2 (Proteasome subunit beta type-2, UniProt P49721), 2 copies
13. PSMA6 (Proteasome subunit alpha type-6, UniProt P60900), 2 copies
14. PSME4 (Proteasome activator complex subunit 4, UniProt Q14997), 1 copy
15. PSMB7 (Proteasome subunit beta type-7, UniProt Q99436), 2 copies

EC: 3.4.25.1
PDB structures: 6REY, 6KWY
EMDB maps: EMD-4860, EMD-0781
Evidence: physical interaction evidence used in manual assertion (ECO:0000353); intact:EBI-52315513
References: PMID 31473102, PMID 36009043, PMID 27003159, PMID 32134919